Fluorescent Dyes
Canis lupus familiaris, Comparative Toxicogenomics Database, MeSH D005456

Effects on cell and tissue processes:
- [bis(4-nitrophenyl)phosphate results in decreased chlorinated hydrocarbon catabolic process] which results in decreased hydrolysis of Fluorescent Dyes, in Microsomes, Liver (PMID 28647665)
- [Loperamide results in decreased chlorinated hydrocarbon catabolic process] which results in decreased hydrolysis of Fluorescent Dyes, in Microsomes, Liver (PMID 28647665)
